# The Neurotransmitter:Sodium Symporter (NSS) Family (TC 2.A.22) (part 1 of 2)

Transporter Classification Database family. Class 2: Electrochemical Potential-driven Transporters; subclass 2.A: Porters (uniporters, symporters, antiporters). Superfamily: APC Superfamily. 58 transport systems.

2.A.22.1.1  Serotonin (5-hydroxytryptamine; 5 HT):Na+:Cl- symporter, SERT-A It also transports amphetamines; blocked by cocaine and tricyclic antidepressants such as Prozac; interacts directly with the secretory carrier-associated membrane protein-2 (SCAMP2; O15127) to regulate the subcellular distribution (Muller et al., 2006). The 3 D structure is known ()PDB 5I6X), and it uses an alternating sites mechanism with all 3 substrates bound (Zhang and Rudnick, 2006). Molecular determinants for antidepressants in the human serotonin and norepinephrine A transporters have been identified (Andersen et al., 2011). A conserved asparagine residue in transmembrane segment 1 (TMS1) of the serotonin transporter dictates chloride-coupled neurotransmitter transport (Henry et al., 2011). The formation and breakage of ionic interactions with amino acids in transmembrane helices 6 and 8 and intracellular loop 1 may be of importance for substrate translocation (Gabrielsen et al., 2012). Methylation of the SLC6A4 gene promoter controls depression in men by an epigenetic mechanism (Devlin et al., 2010). The 5HT Km is 0.4 micromolar (Banovic et al. 2010). Regulated allosterically by ATM7 which stabilizes the outward-facing conformation of SERT (Kortagere et al. 2013). Functional and regulatory mechanisms involving the N- and C-terminal hydrophilic domains have been considered (Fenollar-Ferrer et al. 2014). The range of substrates bound and transported has been predicted (Kaufmann et al. 2009). TMS3 may function in substrate and antagonist recognition (Walline et al. 2008). The 3-d x-ray structures with antidepressants bound have been solved, leading to mechanistic predictions; antidepressants lock SERT in an outward-open conformation by lodging in the central binding site, located between TMSs 1, 3, 6, 8 and 10, directly blocking serotonin binding (Coleman et al. 2016). Na+ and cocaine stabilize outward-open conformations of SERT and decrease phosphorylation while agents that stabilize inward-open conformations (e.g., 5-HT, ibogaine) increase phosphorylation. The opposing effects of the inhibitors, cocaine and ibogaine, were each reversed by an excess of the other inhibitor. Inhibition of phosphorylation by Na+ and stimulation by ibogaine occurred at concentrations that induced outward opening and inward opening, respectively (Zhang et al. 2016). SERT is regulated by multiple molecular mechanisms including its physical interaction with intracellular proteins including the ASCT2 (alanine-serine-cysteine-threonine 2; TC# 2.A.23.3.2), co-expressed with SERT in serotonergic neurons and involved in the transport of small neutral amino acids across the plasma membrane (Seyer et al. 2016). SERT transports substituted amphetamine, 3,4-methylenedioxy-methamphetamine (MDMA, ecstasy) (Sealover et al. 2016). A naturally occurring mutation, I425V, associated with obsessive-compulsive disorder and other neuropsychiatric disorders, activates hSERT and eliminates stimulation via the cyclicGMP-dependent pathway (Zhang et al. 2007). The substituted amphetamine, 3,4-methylenedioxy-methamphetamine (MDMA, ecstasy), is a widely used drug of abuse that induces non-exocytotic release of serotonin, dopamine, and norepinephrine through their cognate transporters as well as blocking the reuptake of neurotransmitter by the same transporters. In SERT, Glu394 plays a role in MDMA recognition (Sealover et al. 2016). Intestinal dysbiosis may upregulate SERT expression and contribute to the development of chronic constipation (Cao et al. 2017). Cryo-EM structures of SERT-ibogaine complexes captured in outward-open, occluded and inward-open conformations have been solved (Coleman et al. 2019). Ibogaine binds to the central binding site, and closure of the extracellular gate largely involves movements of TMSs 1b and 6a. Opening of the intracellular gate involves a hinge-like movement of TMS 1a and the partial unwinding of TMS 5, which together create a permeation pathway that enables substrate and ion diffusion to the cytoplasm, thus defining the structural rearrangements that occur from the outward-open to inward-open conformations. SERT and cholecytokinin (CCK) seem to be involved in the pathogenesis of Irrritable Bowl Syndrome (IBS-D) by regulating the brain-gut axis and affecting visceral sensitivity (Qin et al. 2020). Altered SERT function leads to several neurological diseases including depression, anxiety, mood disorders, and attention deficit hyperactivity disorders (ADHD) (Szöllősi and Stockner 2021). The structure and dynamics of the two sodium binding sites indicate that sodium binding is accompanied by an induced-fit mechanism that leads to new conformations (Szöllősi and Stockner 2021). Occlusion of the serotonin transporter is mediated by serotonin-induced conformational changes in the bundle domain (Gradisch et al. 2022). A structural rearrangement of the SERT intracellular gate is induced by Thr276 phosphorylation (Chan et al. 2022). Na+/Cl--dependent neurotransmitter transporters form oligomers. A leucine heptad repeat in TMS2 and a glycophorin-like motif in TMS6 may stabilize the oligomer (Just et al. 2004). Oligomerization of hSERT involves at least two discontinuous interfaces to form an array-like structure containing multimers of dimers (Just et al. 2004). Degenerative mitral valve (MV) regurgitation (MR) is a highly prevalent heart disease that requires surgery in severe cases. A decrease in the activity of the serotonin transporter (SERT) accelerates MV remodeling and progression to MR; decreased serotonin transporter activity in the mitral valve contributes to progression of degenerative mitral regurgitation (Castillero et al. 2023). Cocaine-regulated trafficking of dopamine transporters in cultured neurons has been revealed using a pH sensitive reporter (Saenz et al. 2023). Two SERT ligands, fluoxetine and escitalopram, enter neurons within minutes, while simultaneously accumulating in many membranes (Nichols et al. 2023). Berberine and evodiamine influence serotonin transporter (5-HTT) expression via the 5-HTT-linked polymorphic region (Hu et al. 2012). Dehydroevodiamine has a dihedral angle of 3.71 degrees compared to 82.34 degrees for evodiamine. Dehydroevodiamine can more easily pass through a phospholipid bilayer than evodiamine because it has a more planar stereo-structure (Luo et al. 2023). SLC6A4 gene variants moderate associations between childhood food insecurity and adolescent mental health (Pilkay et al. 2024). Fetal exposures to many drugs of abuse, e.g., opioids and alcohol (EtOH), are associated with adverse neurodevelopmental problems in early childhood, including abnormalities in activity of the serotonin (5HT) transporter (SERT), which transports 5HT across the placenta. In fact, prenatal opioid and alcohol exposures are association with altered placental serotonin transporter structure and/or expression (Darbinian et al. 2024). The distribution of serotonergic transporter innervation in the nucleus accumbens and ventral pallidum is highly conserved among primates (Smith et al. 2025). SERT regulates serotonergic signals by reuptaking serotonin from the synaptic clefts back into presynaptic neurons. An interaction network at the binding site of SERT enables serotonin occlusion and import (Zhao et al. 2025). Such a local-global coupling is likely shared by other monoamine transporters considering the conservation of all involved structural elements. Machine learning and molecular modeling based design of nanobodies targeting human serotonin transporter and receptor has been accomplished (Xu et al. 2025).
Example: SERT or SLC6A4 of Homo sapiens [Animals]
Substrates: chloride, sodium(1+), amphetamine, serotonin
Protein: SLC6A4 (P31645) - Sodium-dependent serotonin transporter - Homo sapiens (Human) - 11 TMS - Membrane / Multi-pass membrane protein
Structures: 5i6x, 5i6z, 5I71, 5I73, 5I74, 5I75, 6AWN, 6AWO, 6AWP, 6AWQ, 6DZV, 6DZW, 6DZY, 6DZZ, 6VRH, 6VRK, 6VRL, 6W2B, 6W2C
OMIM: 103780, 164230, 182138
PMIDs: 8452685, 7681602, 7684072, 15489334, 16803896, 10391209, 14593431, 12869649, 12869766, 15635638, 16601320, 16870614, 17506858, 18227069, 19270731, 21992875
Pfam: PF03491, PF00209

2.A.22.1.2  Noradrenaline (norepinephrine):Na+ symporter (NET1, NAT1, SLC6A2) (also transports 1-methyl-4-tetrahydropyridinium and amphetamines; it is a target of cocaine and amphetamines as well as of therapetics for depression, obsessive-compulsive disorders, and post-traumatic stress disorder. This homooligomeric transporter binds one substrate molecule per transporter subunit (Schwartz et al., 2005; Schlessinger et al., 2011; Andersen et al., 2011). Extracellular loop 3 contributes to substrate and inhibitor selectivity (Lynagh et al. 2013). The highly conserved MELAL and GQXXRXG motifs, located in the second transmembrane domain and the first intracellular loop of hNET, respectively, are determinants of NET cell surface expression, and substrate and inhibitor binding (Sucic and Bryan-Lluka 2007). Based on modeling, the high affinity substrate binding site (S1) of the human norepinephrine transporter has been predicted and then verified by mutational studies (Jha et al. 2020). Proline residues play roles in the expression and function of the human noradrenaline transporter (Paczkowski and Bryan-Lluka 2004). Phosphatidylinositol 4,5-bisphosphate (PIP2) facilitates norepinephrine transporter dimerization and modulates substrate efflux (Luethi et al. 2022). Chemically diverse norepinephrine transporter inhibitors have been identified (Bongers et al. 2023).
Example: SLC6A2 of Homo sapiens [Animals]
Substrates: sodium(1+), amphetamine, (R)-noradrenaline
Protein: SLC6A2 (P23975) - Sodium-dependent noradrenaline transporter - Homo sapiens (Human) - 12 TMS - Membrane / Multi-pass membrane protein
OMIM: 163970, 604715
PMIDs: 2008212, 7488042, 14702039, 11343649, 10684912
Pfam: PF00209

2.A.22.1.3  Dopamine:Na+ symporter, DAT (also takes up amphetamines in symport with Na+ which promotes intracellular Na+-dependent dopamine efflux (Khoshbouei et al., 2003)). It is inhibited by cocaine, amphetamines, neurotoxins, antidepressants and ethanol (Chen et al., 2004)]. Zn2+ potentiates uncoupled Cl- conductance (Meinild et al., 2004). A conserved salt bridge between TMSs 1 and 10 constitutes an extracellular gate (Pedersen et al. 2014). The 3-D structure of DAT is known (PDB 4M48; 4XPA). P101 of DAT plays an essential role in DA translocation (Lin and Uhl 2005). DAT is regulated by D3 dopamine receptors (Zapata et al., 2007). P25α (tubulin polymerization-promoting protein, TPPP (UniProt acc # O94811) increases dopamine transporter localization to the plasma membrane (Fjorback et al., 2011). DAT mediates paraquat (an herbicide) neurotoxicity (Rappold et al., 2011). Membrane cholesterol modulates the outward facing conformation and alters cocaine binding (Hong and Amara 2010). Threonine-53 phosphorylation in the rat orthologue (P23977) (Serine 53 in the human transporter) regulates substrate reuptake and amphetamine-stimulated efflux (Foster et al. 2012). DAT is enriched in filopodia and induces filopodia formation (Caltagarone et al. 2015). Dasotraline is an inhibitor of dopamine and norepinephrine reuptake, used for the treatment of attention-deficit/hyperactivity disorder (ADHD) (Hopkins et al. 2015). When in complex with 1-(1-benzofuran-5-yl)-N-methylpropan-2-amine (5-MAPB), a psychoactive adictive agonists, DAT can exhibit conformational transitions that spontaneously isomerize the transporter into the inward-facing state, similarly to that observed in dopamine-bound DAT (Sahai et al. 2016). The cytoplasmic N- and C-terminal domains contribute to substrate and inhibitor binding (Sweeney et al. 2016). DAT can exist as a monomer, a cooperative dimer subject to allosteric regulation (Cheng et al. 2017) or an oligomer involving the scaffold domain but not the bundle domain (Jayaraman et al. 2018). Cocaine binds in the S1 site to stabilize an inactive form of DAT (Krout et al. 2017). Dopamine efflux is caused by 3,4-methylenedioxypyrovalerone (MDPV) (Shekar et al. 2017). The cholesterol binding sites observed in the DAT crystal structures may be preserved in all human monoamine transporters (dopamine, serotonin and norepinephrine) and when cholesterol is bound, transport is inhibited (Zeppelin et al. 2018). The cell permeable furopyrimidine, AIM-100, augments DAT oligomerization through an allosteric mechanism associated with the DAT conformational state, and oligomerization-triggered clustering leads to a coat-independent endocytosis and subsequent endosomal retention of DAT (Sorkina et al. 2018). Dysfunction of this transporter leads to disease states, such as Parkinson's disease, bipolar disorder and/or depression (Jayaraman et al. 2018). DAT dysfunction is linked to neuropsychiatric disorders including attention-deficit/hyperactivity disorder (ADHD), bipolar disorder (BPD), and autism spectrum disorder (ASD). The DAT Val559 mutation changes the transporter localization and lateral mobility that contributes to ADE and alterations in dopamine signaling underlying multiple neuropsychiatric disorders (Thal et al. 2018). A tight spatial and functional relationship between the DAT/GLT-1 transporters and the Kv7.2/7.3 potassium channel immediately readjusts the membrane potential of the neuron, probably to limit the neurotransmitter-mediated neuronal depolarization (Bartolomé-Martín et al. 2019). Evidence for the association of polymorphisms of DAT1 (SLC6A3) with heroin dependence has been presented (Koijam et al. 2020). A direct coupling between conformational dynamics of DAT, functional activity of the transporter and its oligomerization leading to endocytosis has been documented (Sorkina et al. 2021). Association of the sigma-1 receptor with the dopamine transporter attenuates the binding of methamphetamine via helix-helix interactions (Xu and Chen 2021). Potential partners for DAT, include the transmembrane chaperone 4F2hc (TC# 8.A.9.2.2), the proteolipid M6a (TC# 9.B.38.1.1) and a potential membrane receptor for progesterone (PGRMC2) (TC# 9.B.433.1.1) (Piniella et al. 2021). Two cytoplasmic proteins: a component of the Cullin1-dependent ubiquitination machinery termed F-box/LRR-repeat protein 2 (FBXL2; Q9UKC9), and the enzyme inositol 5-phosphatase 2 (SHIP2; O15357) were also associated. M6a, SHIP2 and Cullin1 were shown to increase DAT activity in coexpression experiments. M6a, enriched in neuronal protrusions (filopodia or dendritic spines), colocalized with DAT in these structures. In addition, the product of SHIP2 enzymatic activity (phosphatidylinositol 3,4-bisphosphate [PI(3,4)P2]) was tightly associated with DAT. PI(3,4)P2 strongly stimulated transport activity in electrophysiological recordings, and conversely, inhibition of SHIP2 reduced DA uptake (Piniella et al. 2021). There are weak associations between DAT mRNA expression and DAT availability in human brains (Pak et al. 2022). Gender differences in cocaine-induced hyperactivity and dopamine transporter trafficking to the plasma membrane have been reported (Deng et al. 2022). The dopamine transporter and synaptic vesicle sorting defects underlie auxilin-associated Parkinson's disease (Vidyadhara et al. 2023). DAT may play a role in Parkinson's disease (Zhou et al. 2023). Dopamine transporter (DAT) deficient rodents have been characterized suggesting perspectives and limitations for neuroscience (Savchenko et al. 2023). Epigenetic analyses of the dopamine transporter gene DAT1 through methylation have reveaed the basis for certain personality traits in athletes (Humińska-Lisowska et al. 2023). Interactions of calmodulin kinase II with the dopamine transporter facilitate cocaine-induced enhancement of evoked dopamine release (Keighron et al. 2023). Known data on the consequences of changes in DAT expression in experimental animals, and results of pharmacological studies in these animals have been reviewed (Savchenko et al. 2023). DAT knockout rats display epigenetic alterations in response to cocaine exposure, and targeting epigenetic modulators, Lysine Demethylase 6B (KDM6B) and Bromodomain-containing protein 4 (BRD4)may be therapeutic in treating addiction-related behaviors in a sex-dependent manner (Vilca et al. 2023). An overview of patient preparation, common imaging findings, and potential pitfalls that radiologists and nuclear medicine physicians should know when performing and interpreting dopamine transporter examinations. Alternatives to 123I-ioflupane imaging for the evaluation of nigrostriatal degeneration are considered (Mercer et al. 2024). The structure of the human dopamine transporter (hDAT) and the mechanisms of inhibition by several agents have been determined (Srivastava et al. 2024). DAT inhibition may be explored as a strategy for ischemic stroke prevention. DA and D1R are involved in the restoration of synaptic dysfunction and neuron protection (Cheng et al. 2024). Cholesterol modulates interactions between psychostimulants and dopamine transporters (Chen 2024). Pyrimidine structure-based compounds are allosteric ligands of the dopamine transporter and may be therapeutic agents for NeuroHIV (Jimenez-Torres et al. 2025).
Example: DAT (SLC6A3) of Homo sapiens [Animals]
Substrates: sodium(1+), amphetamine, dopamine
Protein: SLC6A3 (Q01959) - Sodium-dependent dopamine transporter - Homo sapiens (Human) - 12 TMS - Membrane / Multi-pass membrane protein
OMIM: 126455
PMIDs: 1359373, 1406597, 8302271, 9300814, 10889531, 11304827, 7637582, 1353885, 11343649, 12177201, 10391209, 16959974, 17934207, 15489334, 19478460, 21179162
Pfam: PF00209

2.A.22.1.4  Antidepressant- and cocaine-sensitive dopamine transporter, T23G5.5 (Km for dopamine, 1.2 µM; dependent on extracellular Na+ and Cl-; blocked by cocaine and D-amphetamine) (Jayanthi et al. 1998) (interacts with syntaxin 1A to regulate channel activity and dopaminergic synaptic transmission; Carvelli et al., 2008). It is blocked by the neurotoxins 6-hydroxydopamine (6-OHDA) and 1-methyl-4-phenylpyridinium ion, and neuron-specific toxin suppressor mutants have been isolated (Nass et al. 2005). Amphetamine exposure during embryogenesis changes expression and function of the dopamine transporter in Caenorhabditis elegans offspring (Ambigapathy et al. 2024).
Example: T23G5.5 of Caenorhabditis elegans (Q03614) [Animals]
Substrates: chloride, sodium(1+), dopamine
Protein: dat-1 (Q03614) - Sodium-dependent dopamine transporter - Caenorhabditis elegans - 11 TMS - Membrane / Multi-pass membrane protein
PMIDs: 9765501, 7906398, 9851916
Pfam: PF00209

2.A.22.1.5  High affinity octopamine transporter, OAT (also transports tyramine and dopamine in the 0.4-3.0 μM range (Donly et al., 2007)).
Example: OAT of Trichoplusia ni (Q95VZ4) [animals (insects)]
Substrates: octopamine, tyramine, dopamine
Protein: Q95VZ4 - High-affinity octopamine transporter - Trichoplusia ni PE=2 SV=2 - 12 TMS - Cell membrane / Multi-pass membrane protein
PMIDs: 11804806
Pfam: PF00209

2.A.22.1.6  The dopamine/norepinephrine transporter (SmDAT) (Larsen et al. 2011).
Example: DAT of Schistosoma mansoni (E9LD23) [Trematodes]
Substrates: (R)-noradrenaline, dopamine
Protein: E9LD23 - Transporter - Schistosoma mansoni (Blood fluke) - 11 TMS

2.A.22.1.7  Dopamine transporter. The 3-d structure is known to 3.0 Å resolution (Penmatsa et al. 2013). The crystal structure, bound to the tricyclic antidepressant nortriptyline, shows the transporter locked in an outward-open conformation with nortriptyline wedged between transmembrane helices 1, 3, 6 and 8, blocking the transporter from binding substrate and from isomerizing to an inward-facing conformation. Although the overall structure is similar to that of its prokaryotic relative LeuT, there are multiple distinctions, including a kink in transmembrane helix 12 halfway across the membrane bilayer, a latch-like carboxy-terminal helix that caps the cytoplasmic gate, and a cholesterol molecule wedged within a groove formed by transmembrane helices 1a, 5 and 7.
Example: Dopamine transporter of Drosophila melanogaster [Animals]
Substrates: dopamine
Protein: DAT (Q7K4Y6) - Sodium-dependent dopamine transporter - Drosophila melanogaster (Fruit fly) - 11 TMS
Structures: 4M48, 4XP4, 4XP9, 4XPB, 4XPT, 4XNU, 4XNX, 4XP1, 4XP5, 4XP6, 4XPA, 4XPF, 4XPG, 4XPH

2.A.22.1.8  Snf-10 transporter. Required for protease-mediated activation of sperm motility. Present in the plasma membrane before activation, but assumes a polarized localization to the cell body region that is dependent on membrane fusions mediated by the dysferlin FER-1 (Fenker et al. 2014).
Example: Snf-10 of Caenorabditis elegans [Animals]
Protein: snf-10 (O45915) - Transporter - Caenorhabditis elegans - 11 TMS

2.A.22.1.9  The sodium-dependent serotonin transporter of 622 aas and 12 TMSs, SERT or SerT. It terminates the action of serotonin by its high affinity reuptake into presynaptic terminals (Demchyshyn et al. 1994). Substrates have been predicted based on modeling studies (Kaufmann et al. 2009).
Example: SerT of Drosophila melanogaster (Fruit fly)
Substrates: sodium(1+), serotonin
Protein: SerT (P51905) - Sodium-dependent serotonin transporter - Drosophila melanogaster (Fruit fly) - 12 TMS - Membrane / Multi-pass membrane protein

2.A.22.1.10  Serotonin transporter, Mod-5, of 671 aas and 12 TMSs. Functions in thermotaxis memory behavior (Li et al. 2013).
Example: Mod-5 of Caenorhabditis elegans
Substrates: serotonin
Protein: Q963F3 - Serotonin reuptake transporter - Caenorhabditis elegans - 12 TMS

2.A.22.1.11  Serotonin transporter, SERT, of 670 aas and 12 TMSs. it is subject to allosteric regulation involving 2 and possibly 3 distinct allosteric binding sites (Neubauer et al. 2006). Allosteric effectors include the transport inhibitors, duloxetine, RTI-55 and (S)-citalopram, which are antidepressants, and sometimes anti-anxiety and anti-pain medications in humans.
Example: SERT of Gallus gallus
Substrates: serotonin
Protein: SLC6A4 (Q6PWI2) - Transporter - Gallus gallus (Chicken) - 11 TMS

2.A.22.1.12  Sodium-dependent serotonin (5-HT) transporter, SERT, of 666 aas and 12 TMSs. The pharmacology and potential role in the nervous system have been studied (Camicia et al. 2022).
Example: SERT of Echinococcus granulosus
Substrates: serotonin
Protein: XP_024350969.1 - Sodium-dependent serotonin transporter - Echinococcus granulosus - 12 TMS

2.A.22.1.13  Sodium-dependent dopamine transporter, DAT, with 713 aas and possibly 12 TMSs, 5 N-terminal and 7 C-terminal (Lee et al. 2025).
Example: DAT of Clonorchis sinensis
Substrates: dopamine
Protein: KAG5445203.1 - Sodium-dependent dopamine transporter - Clonorchis sinensis - 9 TMS

2.A.22.2.1  Proline:Na+ symporter
Example: Proline transporter of Rattus norvegicus [Animals]
Substrates: sodium(1+), proline
Protein: Slc6a7 (P28573) - Sodium-dependent proline transporter - Rattus norvegicus (Rat) - 12 TMS - Membrane / Multi-pass membrane protein
PMIDs: 1350201
Pfam: PF00209

2.A.22.2.2  Glycine:Na+ symporter, GlyT1c (glycine/2Na+/1Cl- symporter) or Slc6A9, of 638 aas and 12 TMSs. The cell volume-regulatory mouse glycine transporter (GLYT1) is activated following metallopeptidase- mediated detachment of the oocyte from the zona pellucida (Ortman and Baltz 2023).
Example: Glycine transporter (GlyT1c) of Rattus norvegicus [Animals]
Substrates: chloride, sodium(1+), glycine
Protein: Slc6a9 (P28572) - Sodium- and chloride-dependent glycine transporter 1 - Rattus norvegicus (Rat) - 12 TMS - Membrane / Multi-pass membrane protein
PMIDs: 1353889, 1534013, 8494645, 15489334, 9786914
Pfam: PF00209

2.A.22.2.3  Neutral and cationic amino acid:Na+:Cl- symporter, B0+ or ATB(0,+). The rat homologue (NP_001032633) transports basic and zwitterionic amino acids, but not proline, aspartic acid and glutamic acid (Uchiyama et al, 2008). The stoichiometry of Na+:Cl-:amino acid = 3:1:1 (Le Guellec et al. 2022). SLC6A14 depends on heat shock protein HSP90 for trafficking to the cell surface (Rogala-Koziarska et al. 2019). It is upregulated in some forms of cancer; residues important for function have been identified (Palazzolo et al. 2019). Flagellin from Pseudomonas aeruginosa stimulates the ATB(0,+) transporter for arginine and neutral amino acids in human airway epithelial cells (Barilli et al. 2021). Reshaping the binding pocket selectively reduces access for cationic aas and derivatives (Anderson et al. 2022). Machine learning identified SLC6A14 as a biomarker promoting the proliferation and metastasis of pancreatic cancer via Wnt/β-catenin signaling (Dang et al. 2024).
Example: SLC6A14 of Homo sapiens [Animals]
Substrates: chloride, sodium(1+)
Protein: SLC6A14 (Q9UN76) - Sodium- and chloride-dependent neutral and basic amino acid transporter B(0+) - Homo sapiens (Human) - 11 TMS - Membrane / Multi-pass membrane protein
OMIM: 300306, 300444
PMIDs: 10446133, 15772651, 15489334, 14660737, 14660752
Pfam: PF00209

2.A.22.2.4  Gut epithelium absorptive neutral amino acid Na+- or K+-dependent transporter, CAATCH1 (electrogenic; Cl--independent. Substrates: L-proline-preferring + Na+; L-threonine-preferring + K+; also transports L-methionine) (CAATCH1 can also function as an amino acid-gated cation [Na+ and K+] channel.)
Example: Neutral amino acid transporter CAATCH1 of Manduca sexta [Animals]
Substrates: sodium(1+), potassium(1+)
Protein: Q9U5A9 - CAATCH1 - Manduca sexta (Tobacco hawkmoth) (Tobacco hornworm) - 12 TMS - Membrane / Multi-pass membrane protein
PMIDs: 10829035
Pfam: PF00209

2.A.22.2.5  Gut epithelium absorptive neutral amino acid, K+- and Na+-dependent transporter KAAT1 (electrogenic; Cl--dependent; activated by alkaline pH; all zwiterionic amino acids except methyl AIB are substrates). CAATCH1 is 95% identical to KAAT1. Leu > Thr and Pro.
Example: Neutral amino acid transporter KAAT1 of Manduca sexta [Animals]
Substrates: sodium(1+), potassium(1+)
Protein: O76188 - KAAT1 - Manduca sexta (Tobacco hawkmoth) (Tobacco hornworm) - 12 TMS - Vacuole membrane / Multi-pass membrane protein
PMIDs: 9560287
Pfam: PF00209

2.A.22.2.6  Glycine:Na+ transporter, GlyT2b (glycine/3Na+/1Cl- symporter, SLC6A5). GlyT2 and VIAAT cooperate to determine the vesicular glycinergic phenotype (Aubrey et al., 2007). Startle disease in Irish wolfhounds is associated with a microdeletion in the glycine transporter GlyT2 gene (Gill et al., 2011). A dominant hyperekplexia (startle disease) mutation Y705C in humans alters trafficking and the biochemical properties of GlyT2 (Gimenez et al. 2012). Structural determinants of the neuronal glycine transporter 2 for the selective inhibitors ALX1393 and ORG25543 have been determined (Benito-Muñoz et al. 2021). The efficacy of the analgesic GlyT2 inhibitor, ORG25543, is determined by two connected allosteric sites (Chater et al. 2023). Hyperekplexia (OMIM 149400), a sensorimotor syndrome of perinatal clinical relevance, causes newborn humans to display an energic startle reflex in response to certain trivial stimuli. This condition can be lethal due to apnea episodes. The disease is caused by a blockade of glycinergic neurotransmission. Glycinergic interneurons preserve their identity by the activity of the surface glycine transporter GlyT2, which supplies glycine to presynaptic terminals to maintain glycine content in synaptic vesicles. Loss-of-function mutations in the GlyT2 gene (SLC6A5) cause a presynaptic form of human hyperekplexia (Sarmiento-Jiménez et al. 2025). A variant causes a loss of function regarding GlyT2 activity but a gain of function as a cell proteostasis disturber (Sarmiento-Jiménez et al. 2025).
Example: Glycine transporter (GlyT2b) of Mus musculus [Animals]
Substrates: sodium(1+), glycine
Protein: Slc6a5 (Q761V0) - Sodium- and chloride-dependent glycine transporter 2 - Mus musculus (Mouse) - 12 TMS - Membrane / Multi-pass membrane protein
PMIDs: 15081419
Pfam: PF00209

2.A.22.2.7  Acetylcholine/choline:Na+ symporter, Snf-6 (interacts with dystrophin which determines its localization to the neuromuscular junction) (Kim et al., 2004)
Example: Snf-6 of Caenorhabditis elegans (O76689) [Animals]
Substrates: sodium(1+), choline, acetylcholine
Protein: snf-6 (O76689) - Sodium-dependent acetylcholine transporter - Caenorhabditis elegans - 12 TMS - Cell membrane / Multi-pass membrane protein
PMIDs: 15318222, 9851916
Pfam: PF00209

2.A.22.2.8  Cation-dependent nutrient amino acid transporter, AAT1 (L-phe > cys > his > ala > ser > met > ile > tyr > D-phe > thr > gly) (Bondko et al., 2005)
Example: AAT1 of Aedes aegypti (Q6VS78) [Animals]
Substrates: alpha-amino acid
Protein: Q6VS78 - Nutrient amino acid transporter long isoform - Aedes aegypti (Yellowfever mosquito) - 11 TMS - Membrane / Multi-pass membrane protein
Pfam: PF00209

2.A.22.2.9  The densovirus type-2 (BmDNV-2) receptor; putative amino acid transporter, the densonucleosis refractoriness, Nsd-2 protein, of 625 aas and 11-12 TMSs (Abe et al. 2000). Deletion of the nsd2 gene, encoding this transporter in the midgut membrane, causes resistance to this parvo-like virus as well as bidensovirus (Ito et al. 2008; Ito et al. 2016; Ito et al. 2018).
Example: Nsd-2 of Bombyx mori (B2ZXL8) [Animals]
Substrates: alpha-amino acid
Protein: +nsd-2 (B2ZXL8) - Putative amino acid transporter - Bombyx mori (Silk moth) - 11 TMS
PMIDs: 18495929
Pfam: PF00209

2.A.22.2.10  Sodium- and chloride-dependent glycine transporter 2 (GlyT-2) (GlyT2) (Solute carrier family 6 member 5). The stoichiometry is Na+:Cl-;Gly = 3:1:1 (Le Guellec et al. 2022). The STAS domain has been solved by x-ray crystalography (PDB# 3LLO). Functions to remove and recycle synaptic glycine from inhibitory synapses. Mutations in GlyT are a common cause of hyperakplexia or startle disease in humans. The ER chaparone, calnexin, facilitates GlyT processing (Arribas-González et al. 2013). An allosteric binding site on GlyT2, for bioactive lipid analgesics has been identified (Mostyn et al. 2019), and it is formed by a crevice between TMSs 5, 7, and 8, and extracellular loop 4. Membrane cholesterol binds to and modulates the function of various SLC6 neurotransmitter transporters, including stabilizing the outward-facing conformation of the dopamine and serotonin transporters. Frangos et al. 2023 investigated how cholesterol binds to GlyT2 (SLC6A5), modulates the glycine transport rate, and influences bioactive lipid inhibition of GlyT2.
Example: SLC6A5 of Homo sapiens [Animals]
Substrates: chloride, sodium(1+), glycine
Protein: SLC6A5 (Q9Y345) - Sodium- and chloride-dependent glycine transporter 2 - Homo sapiens (Human) - 12 TMS - Membrane / Multi-pass membrane protein
PMIDs: 9845349, 10381548, 10606742, 16554811, 15489334, 16751771, 16959974
Pfam: PF00209